# (S)-Propane-1,2-diol
KEGG compound C02917
Also called: (S)-1,2-Propanediol; (S)-Propylene glycol

Properties
  Formula: C3H8O2
  Exact mass: 76.0524
  Mol weight: 76.09

Reactions
  (S)-Propane-1,2-diol + NAD+ <=> (S)-Lactaldehyde + NADH + H+ (R02258, EC 1.1.1.77)

Cross-references
  PubChem: 5840
  ChEBI: 29002
  PDB-CCD: PGO[PDBj]
  NIKKAJI: J9.258D
